Reaction: NADP+ + 2 Reduced glutathione <-> H+ + NADPH + Oxidized glutathione (SABIO-RK)

Allochromatium vinosum: glutathione-disulfide reductase (EC 1.8.1.7), Alvin_1323 (D3RSV1). Source: Purification and properties of the glutathione reductase of Chromatium vinosum (PMID 237878).
  - H+ + Oxidized glutathione + NADPH => NADP+ + Reduced glutathione; cofactor FAD; pH 7; Km(NADPH) 0.003 M, concentration(Oxidized glutathione) 0.0125 M, concentration(FAD) 1.4e-05 M
Bos taurus: glutathione-disulfide reductase (EC 1.8.1.7).
  - Oxidized glutathione + H+ + NADPH => Reduced glutathione + NADP+; rate law Ping Pong Bi Bi; pH 7, 30 °C; concentration(Oxidized glutathione) 0 to 0.001 M, kcat 285 ± 10 s^-1, Km(NADPH) 2.1e-05 ± 1e-06 M, concentration(NADPH) 0 to 0.0001 M, Vmax 0.003167 mol s^-1 g^-1, Km(Oxidized glutathione) 0.000101 ± 7e-06 M
Enterococcus faecalis: glutathione-disulfide reductase (EC 1.8.1.7).
  - Oxidized glutathione + NADPH + H+ => NADP+ + Reduced glutathione; rate law Ping Pong Bi Bi; pH 7.5, 25 °C; concentration(NADPH) 0.0001 M, Km(Oxidized glutathione) 8e-05 ± 3e-06 M, concentration(Oxidized glutathione) 0.001 M, Km(NADPH) 9e-06 ± 1e-06 M
  - NADPH + Oxidized glutathione + H+ => Reduced glutathione + NADP+; rate law Competitive product inhibition; pH 7.5, 25 °C; Ki(NADP+) 0.00017 ± 7e-06 M, concentration(NADPH) 0.0001 M, Km(NADPH) 9e-06 ± 1e-06 M
  - NADPH + Oxidized glutathione + H+ => Reduced glutathione + NADP+; rate law Uncompetitive inhibition; pH 7.5, 25 °C; Ki(Rhein) 2e-06 ± 2e-07 M, concentration(Oxidized glutathione) 0.001 M, Km(Oxidized glutathione) 8e-05 ± 3e-06 M
Escherichia coli: glutathione-disulfide reductase (EC 1.8.1.7), gor (P06715). Source: Switching kinetic mechanism and putative proton donor by directed mutagenesis of glutathione reductase (PMID 2540822).
  - NADPH + H+ + Oxidized glutathione => Reduced glutathione + NADP+; rate law Ping Pong; recombinant; pH 7.5, 30 °C; kcat 60 ± 43.33 s^-1, specific enz. activity 0.0042 katal g^-1, Km(NADPH) 3.8e-05 ± 4e-06 M, Km(Oxidized glutathione) 9.7e-05 ± 1.2e-05 M
  - NADP+ + Reduced glutathione => NADPH + H+ + Oxidized glutathione; rate law Sequential Ter Bi; recombinant; pH 7.5, 30 °C; kcat 50 ± 4.167 s^-1, Km(NADP+) 0.00012 ± 2e-05 M, Km(Reduced glutathione) 0.0013 ± 0.001 M
  - H+ + Oxidized glutathione + NADPH => NADP+ + Reduced glutathione
  - Reduced glutathione + NADP+ => NADPH + H+ + Oxidized glutathione
  - Oxidized glutathione + H+ + NADPH => NADP+ + Reduced glutathione
  - NADPH + H+ + Oxidized glutathione => NADP+ + Reduced glutathione
  - Reduced glutathione + NADP+ => H+ + Oxidized glutathione + NADPH
  - NADPH + H+ + Oxidized glutathione => Reduced glutathione + NADP+
  - Oxidized glutathione + NADPH + H+ => Reduced glutathione + NADP+
Euglena gracilis: glutathione-disulfide reductase (EC 1.8.1.7). Source: Characterization and physiological function of glutathione reductase in Euglena gracilis z (PMID 3109393).
  - Oxidized glutathione + NADPH + H+ => NADP+ + Reduced glutathione; pH 8.2, 35 °C; concentration(Oxidized glutathione) 0.001 M, specific enz. activity 0.003717 mol s^-1 g^-1, concentration(NADPH) 8e-06 to 0.0001 M, Km(NADPH) 1.4e-05 M
  - Oxidized glutathione + H+ + NADPH => NADP+ + Reduced glutathione; pH 8.2, 35 °C; Km(Oxidized glutathione) 5e-05 to 5.5e-05 M, concentration(Oxidized glutathione) 3e-05 to 0.0004 M, concentration(NADPH) 0.0002 M, specific enz. activity 0.003717 mol s^-1 g^-1
Homo sapiens: glutathione-disulfide reductase (EC 1.8.1.7), GSR (P00390). Source: Mechanistic studies of a novel, highly potent gold-phosphole inhibitor of human glutathione reductase (PMID 15792952).
  - NADPH + Oxidized glutathione + H+ => NADP+ + Reduced glutathione; pH 6.9, 25 °C; Km(NADPH) 5e-06 ± 6e-07 M, Km(Oxidized glutathione) 7.1e-05 M
  - Oxidized glutathione + H+ + NADPH => NADP+ + Reduced glutathione; inhibited by 1-Phenyl-2,5-di(2-pyridyl)-phosphole AuCl; rate law Competitive inhibition; pH 6.9, 25 °C; Ki(1-Phenyl-2,5-di(2-pyridyl)-phosphole AuCl) 4.6e-07 M, concentration(1-Phenyl-2,5-di(2-pyridyl)-phosphole AuCl) 0 to 2e-06 M, concentration(Oxidized glutathione) 0.0002 to 0.001 M, concentration(unknown compound) 1.4e-09 M
Homo sapiens: protein-disulfide reductase (glutathione) (EC 1.8.4.2), GLRX2 (Q9NS18). Source: Human mitochondrial glutaredoxin reduces S-glutathionylated proteins with high affinity accepting electrons from either glutathione or thioredoxin reductase (PMID 14676218).
  - Oxidized glutathione + H+ + NADPH => Reduced glutathione + NADP+
Mus musculus: glutathione-disulfide reductase (EC 1.8.1.7), Txnrd3 (Q99MD6). Source: Selenoprotein oxidoreductase with specificity for thioredoxin and glutathione systems (PMID 11259642).
  - Oxidized glutathione + NADPH + H+ => NADP+ + Reduced glutathione; tissue testis; cofactor FAD; rate law Michaelis-Menten; pH 7.5, 25 °C; concentration(NADPH) 0.0002 M, kcat 1.567 s^-1, concentration(Oxidized glutathione) 2.5e-06 to 0.0005 M, Km(Oxidized glutathione) 8.84e-06 M
Rattus norvegicus: glutathione-disulfide reductase (EC 1.8.1.7).
  - H+ + NADPH + Oxidized glutathione => NADP+ + Reduced glutathione; rate law Ping Pong Bi Bi; recombinant; pH 7.6, 30 °C; kcat 240 ± 8.333 s^-1, concentration(Oxidized glutathione) 0 to 0.000179 M, concentration(NADPH) 0 to 0.0001 M, concentration(unknown compound) 3e-10 M, Km(NADPH) 7.9e-06 ± 6e-07 M, Km(Oxidized glutathione) 5.67e-05 ± 4e-07 M
  - Oxidized glutathione + H+ + NADPH => Reduced glutathione + NADP+; rate law Branching mechanism; recombinant; pH 7.6, 30 °C; Km(NADPH) 8.1e-06 ± 1e-06 M, unknown 3900 ± 2000 M^-1, concentration(NADPH) 0 to 0.0001 M, concentration(unknown compound) 3e-10 M, kcat 246.7 ± 16.67 s^-1, Km(Oxidized glutathione) 6.29e-05 ± 8.2e-06 M, unknown 0.022 ± 0.012, kcat 6.55e+05 ± 3.517e+05 M^-1 s^-1, concentration(Oxidized glutathione) 0 to 0.001 M
Rattus norvegicus: glutathione-disulfide reductase (EC 1.8.1.7), Gsr (P70619). Source: Control of the NADPH supply and GSH recycling for oxidative stress management in hepatoma and liver mitochondria (PMID 30053395).
  - NADPH + Oxidized glutathione + H+ => NADP+ + Reduced glutathione; tissue AS-30D; rate law Michaelis-Menten; 37 °C; Vmax 4e-07 ± 2.167e-07 katal g^-1, concentration(unknown compound) 0.3 to 0.5 mg/ml, Km(Oxidized glutathione) 5.3e-05 ± 3.5e-05 M, concentration(Oxidized glutathione) 0 to 0.001 M, concentration(NADPH) 0.00015 M
  - Oxidized glutathione + NADPH + H+ => Reduced glutathione + NADP+; tissue liver; rate law Michaelis-Menten; 37 °C; concentration(Oxidized glutathione) 0 to 0.001 M, Vmax 6.167e-07 ± 2.667e-07 katal g^-1, concentration(NADPH) 0.00015 M, Km(Oxidized glutathione) 4.6e-05 ± 2.1e-05 M, concentration(unknown compound) 0.4 to 0.8 mg/ml
  - NADPH + Oxidized glutathione + H+ => NADP+ + Reduced glutathione; tissue heart
Sus scrofa: glutathione-disulfide reductase (EC 1.8.1.7).
  - NADPH + Oxidized glutathione + H+ => Reduced glutathione + NADP+; rate law Ping Pong; pH 7, 30 °C; concentration(NADPH) 2e-06 to 6e-05 M, concentration(Oxidized glutathione) 2e-06 to 0.0001 M, concentration(unknown compound) 3.05e-08 M, Km(Oxidized glutathione) 7.6e-05 ± 8e-06 M, Km(NADPH) 2.1e-05 ± 2e-06 M, Vmax 361.7 ± 23.33 mol s^-1 mol^-1
  - NADPH + H+ + Oxidized glutathione => Reduced glutathione + NADP+; rate law Ping Pong; pH 7, 30 °C; concentration(Reduced glutathione) 0.002 M, concentration(NADPH) 2e-06 to 6e-05 M, Km(Oxidized glutathione) 0.000231 ± 3.7e-05 M, Vmax 496.7 ± 68.33 mol s^-1 mol^-1, Km(NADPH) 7.1e-05 ± 1.1e-05 M, concentration(unknown compound) 3.05e-08 M, concentration(Oxidized glutathione) 2e-06 to 0.0001 M
Trypanosoma congolense: glutathione-disulfide reductase (EC 1.8.1.7), TPR (P13110). Source: Molecular studies on trypanothione reductase, a target for antiparasitic drugs (PMID 1957352).
  - H+ + Oxidized glutathione + NADPH => NADP+ + Reduced glutathione
  values for mutant E18A/W21R/M113N/A343R, pH 6.6, 25.0 °C: kcat/Km(Oxidized glutathione) 85 M^-1 s^-1
Trypanosoma congolense: glutathione-disulfide reductase (EC 1.8.1.7), TPR (P13110). Source: Mutational analysis of parasite trypanothione reductase: acquisition of glutathione reductase activity in a triple mutant (PMID 2007114).
  - H+ + NADPH + Oxidized glutathione => Reduced glutathione + NADP+
  - Oxidized glutathione + NADPH + H+ => Reduced glutathione + NADP+
  - H+ + Oxidized glutathione + NADPH => NADP+ + Reduced glutathione
  values for mutant E18A/W21R/A343R, pH 6.6, 25.0 °C: Km(Oxidized glutathione) 0.07 M, kcat/Km(Oxidized glutathione) 233.3 M^-1 s^-1
  values for wildtype, pH 6.6, 25.0 °C: kcat/Km(Oxidized glutathione) 0.014 M^-1 s^-1
  values for mutant E18A/W21R, pH 6.6, 25.0 °C: kcat/Km(Oxidized glutathione) 73.33 M^-1 s^-1